Reaction: diphosphate + AMP + 3-dodecyl-4-tridecyloxetan-2-one = ATP + (2R,3S)-2-dodecyl-3-hydroxyhexadecanoate
Mass and charge balanced.

The same reaction in each source database:
- MetaCyc: (2R,3S)-2-dodecyl-3-hydroxyhexadecanoate + ATP => 3-dodecyl-4-tridecyloxetan-2-one + AMP + diphosphate
- ModelSEED: ATP + (2R,3S)-2-dodecyl-3-hydroxyhexadecanoate = PPi + AMP + H+ + 3-dodecyl-4-tridecyloxetan-2-one

Names: olefin beta-lactone synthetase
EC numbers: 6.1.3.1 (olefin beta-lactone synthetase)
Source identifiers: MetaCyc RXN-18553, ModelSEED rxn41283
MetaNetX MNXR183956
